Organism: Homo sapiens
Source: DisGeNet, disease

Members (2):
- CACNA1S, RYR1

Category: Malignant hyperpyrexia due to anesthesia